C17orf58
Organism: Homo sapiens
Identifier: Q2M2W7
Protein name: UPF0450 protein C17orf58

Regulation collected from pathway and interaction resources:
- AR (Androgen receptor) regulates transcription of C17orf58 [HTRIdb; PMID 20610535]

Intercellular roles and location: ecm regulator